Reaction: fatty acid:hydroperoxide oxidoreductase (2-hydroxylating)
KEGG reaction R09740

Equation:
Fatty acid + Hydrogen peroxide <=> alpha-Hydroxy fatty acid + H2O

Compounds:
* H2O (C00001, H2O)
* Hydrogen peroxide (C00027, H2O2)
* Fatty acid (C00162, CHO2R)
* alpha-Hydroxy fatty acid (C05102, C2H3O3R(CH2)n)

Enzymes:
* fatty-acid peroxygenase (EC 1.11.2.4)

Orthologs:
* fatty-acid peroxygenase (CYP152A, K15629)

Cross-references:
* RHEA: 48363
